Organism: Burkholderia pseudomallei (strain 1710b)

Sub-pathway: pyridoxine 5'-phosphate from D-erythrose 4-phosphate
Step 5 of 5: Pyridoxine 5'-phosphate synthase, gene pdxJ (BURPS1710b_2892), UniProt Q3JQ80, EC 2.6.99.2
  3-amino-2-oxopropyl phosphate + 1-deoxy-D-xylulose 5-phosphate = pyridoxine 5'-phosphate + phosphate + 2 H2O + H(+) [RHEA:15265]
  Location: Cytoplasm
  Function: Catalyzes the complicated ring closure reaction between the two acyclic compounds 1-deoxy-D-xylulose-5-phosphate (DXP) and 3-amino-2-oxopropyl phosphate (1-amino-acetone-3-phosphate or AAP) to form pyridoxine 5'-phosphate (PNP) and inorganic phosphate.
  Evidence for the pathway: by sequence model

Pathway: pyridoxine 5'-phosphate biosynthesis (cofactor biosynthesis) in Burkholderia pseudomallei (strain 1710b).
